Coenzyme M Biosynthesis (MetaCyc pathway class)

ModelSEED biochemistry holds 9 reactions in this class.

Broader classes: Cofactor, Prosthetic Group, Electron Carrier, and Vitamin Biosynthesis

Pathways whose reactions all fall in this class (2):
- coenzyme M biosynthesis I (7 reactions)
- coenzyme M biosynthesis II (6 reactions)